MNXR132389: thermolysin

Reaction: Benzyloxycarbonyl-Gly-Leu-Gly-Ala (MNXM167205) + H2O (WATER) = Leu-Gly-Ala (MNXM168213) + N-benzyloxycarbonylglycine (MNXM4725)
Not balanced or not checked.
Compounds:
- Benzyloxycarbonyl-Gly-Leu-Gly-Ala (MNXM167205; sabiorkM:29514)
- H2O (WATER; mnx:WATER), H2O, charge 0, SMILES [H]O[H]
- Leu-Gly-Ala (MNXM168213; sabiorkM:29513), C11H21N3O4, charge 0, SMILES CC(C)CC(N)C(O)=NCC(O)=NC(C)C(=O)O
- N-benzyloxycarbonylglycine (MNXM4725; chebi:368997), C10H10NO4, charge -1, SMILES O=C([O-])CNC(=O)OCC1=CC=CC=C1
EC numbers: 3.4.24.27 (thermolysin)

The same reaction in each source database:
- SABIO-RK 13847: H2O + Benzyloxycarbonyl-Gly-Leu-Gly-Ala = Benzyloxycarbonyl-Gly + Leu-Gly-Ala
